m6A-mediated epitranscriptomic regulation in diabetic wound healing
RNA modifications: molecular orchestrators of wound healing. Xiuying Guo, et al. Burns Trauma. 2026;14(NA). PMC13007601, F2

m6A-mediated epitranscriptomic regulation in diabetic wound healing. Schematic depicting cell-type-specific roles of m6A machinery in hyperglycemic wound environments. Upper pathway: METTL3-dependent m6A modification stabilizes VEGF-C mRNA in LECs, promoting lymphangiogenesis and edema resolution. Middle pathway: in keratinocytes, YTHDC1 mediates nuclear export of m6A-modified transcripts, including miR-155 precursors targeting HIF-1α, while stabilizing SOX2 and SQSTM1 mRNAs to enhance proliferation and inhibit apoptosis. Lower pathway: ALKBH5-mediated demethylation stabilizes PELI2 mRNA, facilitating keratinocyte migration, whereas METTL3 methylates STAT1 transcripts in macrophages, promoting M1 polarization and sustaining inflammation—a hallmark of diabetic wound pathology. IGF2BP2 competes with let-7b miRNA for binding, thereby protecting target mRNAs from degradation and facilitating re-epithelialization. Solid arrows indicate activation, and dashed lines represent inhibition. Green boxes denote pro-healing mechanisms, and red boxes indicate pathological processes exacerbated in diabetes. The interplay between these pathways governs wound closure kinetics and scar quality. Therapeutic modulation of m6A writers and erasers represents a promising strategy for diabetic wound management. METTL3 methyltransferase-like 3, ALKBH5 AlkB homolog 5, YTHDC1 YTH domain-containing protein 1, VEGF-C vascular endothelial growth factor C, LECs lymphatic endothelial cells, SQSTM1 sequestosome 1, SOX2 SRY-box transcription factor 2, HIF-1α hypoxia-inducible factor 1α, IGF2BP2 insulin-like growth factor 2 mRNA-binding protein 2, PELI2 pellino E3 ubiquitin protein ligase 2, STAT1 signal transducer and activator of transcription 1. Figure created with BioRender.com (licenses: LS296U0EHZ)

Automatic matches of the figure's words to Homo sapiens gene names (unchecked): METTL3, VEGFC, NDUFB5, SQSTM1, SOX2, ALKBH5, PELI2, STAT1
